Curated chemical-gene interactions, Comparative Toxicogenomics Database
Organism: Blattella germanica

Interactions in context:
- RDL protein mutant form results in decreased susceptibility to the compound (PMID 16156584)

Compound: fipronil (MeSH C082360)
